Dithiothreitol
Squalus acanthias, Comparative Toxicogenomics Database, MeSH D004229

Interactions in context:
- Dithiothreitol inhibits the reaction [Mercuric Chloride results in decreased activity of CFTR protein] (PMID 16236827)
- Dithiothreitol inhibits the reaction [Mercury results in decreased activity of CFTR protein] (PMID 16236827)
